Igkc: innate immunity interactions
Curated in InnateDB. Organism: Mus musculus.

- Tpt1 physically associates with Igkc (physical association). pull down, PMID 22133880